KMT2C
Type: protein
Organism: Homo sapiens
Identifier: Q8NEZ4
Protein name: Histone-lysine N-methyltransferase 2C

Targets:
KMT2C is a component of MLL3 complex (complex). PMID 34156443
KMT2C increases the expression of CD274 by transcriptional regulation. PMID 30385408